L-Aspartate_biomass (cpd29802) in ModelSEED biochemistry

Formed in:
- Asp-tRNA(Asn) <=> tRNA(Asn) + L-Aspartate_biomass (rxn31115)
- L-Aspartate <=> L-Aspartate_biomass (rxn34276)